UMP biosynthesis via de novo pathway in Shewanella piezotolerans (strain WP3 / JCM 13877)

Class: Pyrimidine metabolism

Sub-pathway: (S)-dihydroorotate from bicarbonate
Step 3 of 3: Dihydroorotase, gene pyrC (swp_4128), UniProt B8CT15, EC 3.5.2.3
  (S)-dihydroorotate + H2O = N-carbamoyl-L-aspartate + H(+) [RHEA:24296]
  Cofactors: Zn(2+)
  Evidence for the pathway: by sequence model

Sub-pathway: orotate from (S)-dihydroorotate (quinone route)
Step 1 of 1: Dihydroorotate dehydrogenase (quinone), gene pyrD (swp_2810), UniProt B8CPG0, EC 1.3.5.2
  (S)-dihydroorotate + a quinone = orotate + a quinol [RHEA:30187]
  Cofactors: FMN
  Location: Cell membrane; Peripheral membrane protein
  Function: Catalyzes the conversion of dihydroorotate to orotate with quinone as electron acceptor.
  Evidence for the pathway: by sequence model
